MNXR179516: RXN-7979-(NAD)

Reaction: NADH (MNXM10) + all-trans-antheraxanthin (MNXM586) + O2 (MNXM735438) = all-trans-violaxanthin (MNXM738452) + NAD(+) (MNXM8)
Not balanced or not checked.
Compounds:
- NADH (MNXM10; chebi:57945), C21H27N7O14P2, charge -2, SMILES NC(=O)C1=CN([C@@H]2O[C@H](COP(=O)([O-])OP(=O)([O-])OC[C@H]3O[C@@H](N4C=NC5=C4N=CN=C5N)[C@H](O)[C@@H]3O)[C@@H](O)[C@H]2O)C=CC1
- all-trans-antheraxanthin (MNXM586; chebi:27867), C40H56O3, charge 0, SMILES CC1=C(/C=C/C(C)=C/C=C/C(C)=C/C=C/C=C(C)/C=C/C=C(C)/C=C/[C@@]23O[C@]2(C)C[C@@H](O)CC3(C)C)C(C)(C)C[C@H](O)C1
- O2 (MNXM735438; chebi:15379), O2, charge 0, SMILES O=O
- all-trans-violaxanthin (MNXM738452; chebi:35288), C40H56O4, charge 0, SMILES CC(/C=C/C=C(C)/C=C/[C@@]12O[C@]1(C)C[C@@H](O)CC2(C)C)=C\C=C\C=C(C)\C=C\C=C(C)\C=C\[C@@]12O[C@]1(C)C[C@@H](O)CC2(C)C
- NAD(+) (MNXM8; chebi:57540), C21H26N7O14P2, charge -1, SMILES NC(=O)C1=CC=C[N+]([C@@H]2O[C@H](COP(=O)([O-])OP(=O)([O-])OC[C@H]3O[C@@H](N4C=NC5=C4N=CN=C5N)[C@H](O)[C@@H]3O)[C@@H](O)[C@H]2O)=C1

The same reaction in each source database:
- ModelSEED rxn30936 (RXN-7979-(NAD); reac_999): NADH + O2 + Antheraxanthin = NAD + Violaxanthin
